Data on one enzyme class from the literature (BRENDA)
Reaction: TkDAP1 prefers to degrade unblocked, polar substrate (L-leucyl 4-nitroanilide) and blocked non-polar peptide (N-acetyl-Ala-Ala-Ala). TkDAP2 has high activity towards both unblocked substrates (L-leucyl 4-nitroanilide and Ala-Ala-Ala), irrespective of polarity.

Jia, B.; Lee, S.; Pham, B.P.; Kwack, J.M.; Jin, H.; Li, J.; Wang, Y.; Cheong, G.W. Biochemical characterization of deblocking aminopeptidases from the hyperthermophilic archaeon Thermococcus kodakarensis KOD1 (2011), Biosci. Biotechnol. Biochem., 75, 1160-1166.
Organisms: Thermococcus kodakarensis
Substrates and products: Ala-Ala-Ala 4-nitroanilide + H2O -> L-alanine + Ala-Ala-Ala 4-nitroanilide (about 10% of the activity with L-leucyl 4-nitroanilide); Ala-Ala-Ala-4-nitroanilide + H2O -> L-alanine + Ala-Ala-Ala 4-nitroanilide (about 10% of the activity with Leu-4-nitroanilide); L-leucyl 4-nitroanilide + H2O -> L-leucine + 4-nitroaniline (highest specific activity compared to other substrates tested); N-acetyl-Ala-Ala-Ala + H2O -> N-acetyl-L-alanine + Ala-Ala (about 65% of the activity with L-leucyl 4-nitroanilide); N-acetyl-Ala-Ala-Ala + H2O -> N-acetyl-L-alanine + Ala-Ala (about 65% of the activity with Leu-4-nitroanilide); N-acetyl-L-leucyl 4-nitroanilide + H2O -> N-acetyl-L-leucine + 4-nitroaniline (about 30% of the activity with L-leucyl 4-nitroanilide)
Inhibitors (-): EDTA
Expression: not induced by heat and oxidative stress; up-regulated (induced by heat and oxidative stress)
Subunits: dodecamer (the enzyme displays a trimer, octadecamer and dodecamer assembly. The dodecamer structure is the main one); dodecamer (the enzyme displays an octadecamer and dodecamer assembly. The dodecameric structure is the main one); octadecamer (the enzyme displays a trimer, octadecamer and dodecamer assembly. The dodecamer structure is the main one); octadecamer (the enzyme displays an octadecamer and dodecamer assembly. The dodecameric structure is the main one)
Molecular weight: 120000 Da (trimer, gel filtration); 450000 Da (octadecamer, gel filtration); 670000 Da (dodecamer, gel filtration); 690000 Da (dodecamer, gel filtration)
pH optimum: 7.4 (substrate: Ala-Ala-Ala 4-nitroanilide); 7.4 (substrate: N-acetyl-Ala-Ala-Ala)
pH range: 6.2-8 (pH 6.2: about 35% of maximal activity, pH 8.0: about 50% of maximal activity, substrate: Ala-Ala-Ala 4-nitroanilide); 6.2-8.5 (pH 6.2: about 50% of maximal activity, pH 8.5: about 50% of maximal activity, substrate: N-acetyl-Ala-Ala-Ala)
Temperature optimum: 80 °C (substrate: Ala-Ala-Ala 4-nitroanilide); 80 °C (substrate: N-acetyl-Ala-Ala-Ala)
Temperature range: 60-100 °C (60°C: about 40% of maximal activity, 100°C: about 70% of maximal activity); 60-100 °C (60°C: about 60% of maximal activity, 100°C: about 70% of maximal activity)
Cloning: expression in Escherichia coli

Enzyme: EC 3.4.11.B6: Thermococcus kodakarensis deblocking aminopeptidase.
Class: Hydrolases > Acting on peptide bonds (peptidases) > Aminopeptidases
Synonyms: deblocking aminopeptidase, TK0775, TK0781, TkDAP1, TkDAP2
Jia 2011, Protein: TK0781 (Q5JH87), TK0775 (Q5JHA5)
Jia 2011, Names used: deblocking aminopeptidase (ambiguous); TK0775; TK0781; TkDAP1; TkDAP2